Reaction: Taurocholic acid 3-sulfate (MNXM1137664) [side 1] + H(+) (MNXM1) [side 2] + ADP (MNXM40333) [side 2] + phosphate (MNXM9) [side 2] = Taurocholic acid 3-sulfate (MNXM1137664) [side 2] + ATP (MNXM3) [side 2] + H2O (WATER) [side 2]
Mass and charge balanced. Transport between compartments.
Compounds:
- Taurocholic acid 3-sulfate (MNXM1137664; chebi:166740), C26H45NO10S2, charge 0, SMILES C[C@H](CCC(=O)NCCS(=O)(=O)O)[C@H]1CC[C@H]2[C@@H]3[C@H](O)C[C@@H]4C[C@H](OS(=O)(=O)O)CC[C@]4(C)[C@H]3C[C@H](O)[C@]12C
- H(+) (MNXM1; mnx:PROTON), H, charge 1, SMILES [H+]
- ADP (MNXM40333; chebi:456216), C10H12N5O10P2, charge -3, SMILES NC1=NC=NC2=C1N=CN2[C@@H]1O[C@H](COP(=O)([O-])OP(=O)([O-])[O-])[C@@H](O)[C@H]1O
- phosphate (MNXM9; chebi:43474), HO4P, charge -2, SMILES [H]OP(=O)([O-])[O-]
- ATP (MNXM3; chebi:30616), C10H12N5O13P3, charge -4, SMILES NC1=NC=NC2=C1N=CN2[C@@H]1O[C@H](COP(=O)([O-])OP(=O)([O-])OP(=O)([O-])[O-])[C@@H](O)[C@H]1O
- H2O (WATER; mnx:WATER), H2O, charge 0, SMILES [H]O[H]

The same reaction in each source database:
- BiGG: ADP C10H12N5O10P2 [cytosol] + H+ [cytosol] + Phosphate [cytosol] + Taurocholic acid 3-sulfate [extracellular] = ATP C10H12N5O13P3 [cytosol] + H2O H2O [cytosol] + Taurocholic acid 3-sulfate [cytosol]

Names: Taurocholic acid 3-sulfate ABC bile acid transporter

Source identifiers: BiGG TCA3Sabc
MetaNetX MNXR162913
